Cytochrome b (gene cytb, UniProt Q6E7Q1, BMDBP01543)

Organism: Bos taurus
Type: enzyme
General function: Energy production and conversion

Associated metabolites
Heme